Pathway figure: PPI network analysis of core targets screened from potential targets (A) and network diagram of the active component–key target pathway (B) of sugarcane vinegar polyphenols to mitigate oxidative stress
Paper: Mechanistic Insights into the Antioxidant Potential of Sugarcane Vinegar Polyphenols: A Combined Approach of DPPH-UPLC-MS, Network Pharmacology and Molecular Docking. Feifei Wu, et al. Foods. 2024 Nov;13(21). PMC11545288, F6
Text mining of the figure suggests these Homo sapiens genes: CGA, HSP90AA1, STAT3, AR, MMP9, RELA, GSK3B, PTGS2, NFE2L2, CDK2

Caption: The PPI network analysis of core targets screened from potential targets (A) and network diagram of the active component–key target pathway (B) of sugarcane vinegar polyphenols to mitigate oxidative stress. Note: The full names of the targets are as follows: Androgen Receptor (AR), Cyclin-Dependent Kinase 2 (CDK2), Glycogen Synthase Kinase 3 Beta (GSK3B), Heat Shock Protein 90 Alpha Family Class A Member 1 (HSP90AA1), MET Proto-Oncogene, Receptor Tyrosine Kinase (MET), Matrix Metallopeptidase 9 (MMP9), NFE2-Like BZIP Transcription Factor 2 (NFE2L2), Prostaglandin-Endoperoxide Synthase 2 (PTGS2), RELA Proto-Oncogene, NF-κB Subunit (RELA), and Signal Transducer and Activator of Transcription 3 (STAT3)
